# RPS3
Organism: Homo sapiens

Complexes listed under this subunit:
1. HT_DM_Cluster191: TUBA3C, TUBA3D, RPS3, TUBA1B, TUBA3E, TUBA1A, TUBA1C, SIKE1, FGFR1OP2 [Compleat; PMID 22036573]